psicoselysine (cpd15559) in ModelSEED biochemistry

formula C12H25N2O7, charge 1, mass 309.0; SMILES [NH3+][C@@H](CCCC[NH2+]CC(=O)[C@H](O)[C@H](O)[C@H](O)CO)C(=O)[O-]; InChIKey BFSYFTQDGRDJNV-CDEVMZEPSA-O

Synonyms: (2S)-2-ammonio-6-{[(3R,4R,5R)-3,4,5,6-tetrahydroxy-2-oxohexyl]ammonio}hexanoate; (2S)-2-azaniumyl-6-{[(3R,4R,5R)-3,4,5,6-tetrahydroxy-2-oxohexyl]azaniumyl}hexanoate; N(6)-(D-psicosyl)-L-lysine; N6-(D-psicosyl)-L-lysine; psicosyllysine cation

MetaCyc PSICOSELYSINE; ChEBI 61403; BiGG psclys

Formed in:
- H+ [outside] + psicoselysine [outside] <=> H+ [inside] + psicoselysine [inside] (rxn09195)
- psicoselysine [inside] <=> psicoselysine [outside] (rxn09196)
Consumed in:
- psicoselysine <=> fructoselysine (rxn08531, EC 5.1.3.41)